MIBiG BGC0002620: fulvivirgamide A2, fulvivirgamide B2, fulvivirgamide B3, fulvivirgamide B4

Organism: Fulvivirga marina (NCBI taxon 2494733)
Biosynthetic class: other
Locus: MN737574.1. Evidence linking the locus to the compound: Heterologous expression; Enzymatic assays
Annotation: completeness unknown, quality questionable.

Compounds
- fulvivirgamide A2: bioactivity: siderophore, cytotoxic at 8.9 micromolar
- fulvivirgamide B2: bioactivity: siderophore, cytotoxic at 9.26 micromolar
- fulvivirgamide B3: bioactivity: siderophore, cytotoxic at 9.94 micromolar
- fulvivirgamide B4

Genes, in cluster order
- fulA (QHG11726.1): putative pyridoxal-dependent decarboxylase. predicted role: biosynthetic, additional; domain order Beta_elim_lyase
- fulB (QHG11727.1): putative monooxygenase. predicted role: biosynthetic, additional
- fulE (QHG11728.1): putative major facilitator superfamily permease. predicted role: transport
- fulC (QHG11729.1): putative acyl CoA acyltransferase. predicted role: biosynthetic, additional
- fulD (QHG11730.1): putative ATP-dependent siderophore synthetase. predicted role: biosynthetic; domains IucA_IucC
- fulF (QHG11731.1): acyl transferase

References: PMID 31994894, doi:10.1021/acs.orglett.9b04490